Reaction: acetyl-CoA + 5-methoxytryptamine = H(+) + melatonin + CoA
Mass and charge balanced.
Compounds:
- acetyl-CoA (MNXM1104266; chebi:57288), C23H34N7O17P3S, charge -4, SMILES CC(=O)SCCNC(=O)CCNC(=O)[C@H](O)C(C)(C)COP(=O)([O-])OP(=O)([O-])OC[C@H]1O[C@@H](N2C=NC3=C2N=CN=C3N)[C@H](O)[C@@H]1OP(=O)([O-])[O-]
- 5-methoxytryptamine (MNXM6360; chebi:166874), C11H15N2O, charge 1, SMILES COC1=CC=C2NC=C(CC[NH3+])C2=C1
- H(+) (MNXM1; mnx:PROTON), H, charge 1, SMILES [H+]
- melatonin (MNXM726720; chebi:16796), C13H16N2O2, charge 0, SMILES COC1=CC2=C(C=C1)NC=C2CCNC(C)=O
- CoA (MNXM727276; chebi:57287), C21H32N7O16P3S, charge -4, SMILES CC(C)(COP(=O)([O-])OP(=O)([O-])OC[C@H]1O[C@@H](N2C=NC3=C2N=CN=C3N)[C@H](O)[C@@H]1OP(=O)([O-])[O-])[C@@H](O)C(=O)NCCC(=O)NCCS

The same reaction in each source database:
- Rhea: 5-methoxytryptamine + acetyl-CoA = melatonin + CoA + H(+)
- SABIO-RK: Acetyl-CoA + 5-Methoxytryptamine = Coenzyme A + Melatonin

Names: aralkylamine N-acetyltransferase
EC numbers: 2.3.1.87 (aralkylamine N-acetyltransferase)
Source identifiers: Rhea 66144, SABIO-RK 15495
MetaNetX MNXR194566
